Pathway figure: The Essential Components of Nodal SignalingTGFB proteins are synthesized as pre-pro-proteins requiring cleavage of the signal peptide (black) and prodomain (orange) prior to dimerization of active ligand (red diamonds)
Paper: Reduced NODAL Signaling Strength via Mutation of Several Pathway Members Including FOXH1 Is Linked to Human Heart Defects and Holoprosencephaly. Erich Roessler, et al. Am J Hum Genet. 2008 Jul 11;83(1):18-29. PMC2443854, Figure 1
Text mining of the figure suggests these Homo sapiens genes: NODAL, GDF1, SMAD3, SMAD2, SMAD4, FOXH1

Caption: The Essential Components of Nodal SignalingTGF-β proteins are synthesized as pre-pro-proteins requiring cleavage of the signal peptide (black) and prodomain (orange) prior to dimerization of active ligand (red diamonds). Cells responsive to Nodal-like ligands display Type I/II Activin receptors on their cell surface with coreceptors of the EGF-CFC family required for certain ligands, such as Nodal and Gdf1. The Lefty proteins (yellow) interfere with mature ligand binding to receptors. Ligand binding triggers transphosphorlyation of type I receptors by the type II receptor serine-threonine kinase domain. Receptor-regulated R-Smads (green) become activated on the inner surface of the cell membrane through phosphorylation by type I receptors. Activated Smad complexes include two R-Smads and the common Smad4 (black) that translocate into the nucleus to affect gene expression. Target genes typically contain binding sites for Smads and cofactors such as FoxH1 (red triangle) to achieve tissue-specific gene expression. Human mutations have been previously described in LEFTYA (MIM +601877), LEFTYB (MIM ∗603037), ACVR2B (MIM +602730) (see reference for review), CFC1 (MIM ∗605194),TDGF1 (MIM +187395), and GDF1 (MIM +602880).
